Reactions and enzymes of one metabolic pathway
- indolepyruvate C-methyltransferase (EC 2.1.1.47): S-adenosyl-L-methionine + (indol-3-yl)pyruvate = S-adenosyl-L-homocysteine + (R)-3-(indol-3-yl)-2-oxobutanoate
   note: natural substrates
   ids: KEGG R01972; MetaCyc RXN-17530; BRENDA BR40566
- N-demethylindolmycin N-methyltransferase (EC 2.1.1.328): S-adenosyl-L-methionine + N-demethylindolmycin = S-adenosyl-L-homocysteine + indolmycin
   note: natural substrates
   ids: MetaCyc RXN-17534; BRENDA BR51749
- tryptophan-phenylpyruvate transaminase (EC 2.6.1.28); branched-chain-amino-acid transaminase (EC 2.6.1.42) [Homo sapiens BCAT1, BCAT2; Mus musculus Bcat1, Bcat2; Saccharomyces cerevisiae S288C BAT1, BAT2; Escherichia coli K-12 ilvE; Arabidopsis thaliana BCAT1, BCAT2, BCAT3, BCAT5, BCAT6; Bacillus subtilis subsp. subtilis str. 168 ilvE, ilvK]; alanine-glyoxylate transaminase (EC 2.6.1.44) [Homo sapiens AGXT, AGXT2; Mus musculus Agxt, Agxt2; Saccharomyces cerevisiae S288C AGX1; Arabidopsis thaliana AGT2, AGT3, At3g08860, GGAT1, GGAT2, AGT1]; tyrosine transaminase (EC 2.6.1.5) [Homo sapiens TAT; Mus musculus Tat; Arabidopsis thaliana ISS1, TAT]; serine-pyruvate transaminase (EC 2.6.1.51) [Homo sapiens AGXT; Mus musculus Agxt; Arabidopsis thaliana AGT1]; aromatic-amino-acid transaminase (EC 2.6.1.57) [Saccharomyces cerevisiae S288C ARO8, ARO9; Escherichia coli K-12 tyrB]; glutamine-phenylpyruvate transaminase (EC 2.6.1.64) [Homo sapiens KYAT1; Mus musculus Kyat1]; L-tryptophan-pyruvate aminotransferase (EC 2.6.1.99) [Arabidopsis thaliana TAA1, TAR1, TAR2]: L-tryptophan + pyruvate = indole-3-pyruvate + L-alanine
   note: natural substrates
   ids: MetaCyc RXN-10139; BRENDA BR50308
- beta-methylindole-3-pyruvate reductase (EC 1.1.1.397): (2S,3R)-2-hydroxy-3-(indol-3-yl)butanoate + NAD+ = (R)-3-(indol-3-yl)-2-oxobutanoate + NADH + H+
   note: natural substrates
   ids: MetaCyc RXN-17529; BRENDA BR51636
- no enzyme assigned; spontaneous reaction (EC 0.0.0.0): L-glutamate 5-semialdehyde = (S)-1-pyrroline-5-carboxylate + H+ + H2O
   note: non enzymatic; natural substrates
   ids: KEGG R03314; MetaCyc SPONTPRO-RXN; BRENDA BR52883
-  (EC 6.3.2): ATP + indolmycenate + 4,5-dehydro-L-arginine = (2R,4E)-2-amino-5-({[(2S,3R)-2-hydroxy-3-(1H-indol-3-yl)butanamido]methanimidoyl}amino)pent-4-enoate + AMP + diphosphate + H+
   note: natural substrates
   ids: MetaCyc RXN-17531
-  (EC 1.3.1): L-arginine + NAD+ = 4,5-dehydro-L-arginine + NADH + H+
   note: natural substrates
   ids: MetaCyc RXN-17535
-  (EC 4.3.3): (2R,4E)-2-amino-5-({[(2S,3R)-2-hydroxy-3-(1H-indol-3-yl)butanamido]methanimidoyl}amino)pent-4-enoate = N-demethylindolmycin + (2S)-2-amino-5-iminopentanoate
   note: natural substrates
   ids: MetaCyc RXN-17532
- no enzyme assigned: (2R,4E)-2-amino-5-({[(2S,3R)-2-hydroxy-3-(1H-indol-3-yl)butanamido]methanimidoyl}amino)pent-4-enoate + H+ = indolmycin B + ammonium
   note: natural substrates
   ids: MetaCyc RXN-17536
-  (EC 3.5.99): (2S)-2-amino-5-iminopentanoate + H2O + H+ = L-glutamate-5-semialdehyde + ammonium
   note: natural substrates
   ids: MetaCyc RXN-17533
Gene names in square brackets are Swiss-Prot proteins with that EC number.

Pathway: indolmycin biosynthesis (MetaCyc pathway; reactions matched in BKMS-react)